OR5D18: pathway-derived functional interactions
Reactome functional interaction network. Organism: Homo sapiens.

- OR5D18 is acted on by [activation] REEP1.
- OR5D18 is functionally linked, without direction, to [same complex, shared input] RTP1, RTP2.